NUCB1-AS1 (Homo sapiens): relations recorded in Comparative Toxicogenomics Database
Gene-to-gene relations here were derived automatically, often by joining two papers through a shared chemical. They need not mean that one gene acts on the other.

NUCB1-AS1 controls expression of NUCB1 [PMID 33656867].
NUCB1-AS1 is affected by hydroxyl [PMID 33656867].